Potential interactions resulting in myelin abnormalities in SSADH-deficient mice
Succinic Semialdehyde Dehydrogenase: Biochemical–Molecular–Clinical Disease Mechanisms, Redox Regulation, and Functional Significance. Kyung-Jin Kim, et al. Antioxid Redox Signal. 2011 Aug 1;15(3):691-718. PMC3125545, FIG. 10

Schematic of potential interactions resulting in myelin abnormalities in SSADH-deficient mice. Circled dashes represent regions of downregulation, whereas upward or downward pointing arrows indicate metabolite concentrations in mutant mice. Increased GABA/GHB result in use-dependent effects on GABA receptors and altered signaling via the mitogen-activated protein kinase pathway. These changes, coupled with decreases in brain neuroactive steroids in SSADH-deficient mice (), may provide an explanation for low plasmalogen and myelin levels in mutant mice. 3βHSD, 3β-hydroxysteroid dehydrogenase; GABA, 4-aminobutyrate; GABA(A)R and GABA(B)R, GABA receptors; MAPK, mitogen-activated protein kinase. Figure adapted from Donarum et al. ().

Possible Homo sapiens genes, matched automatically to the figure's text: GABRA5, GABRG1, GABRG2, GABRA2, GABRA4, GABRR3, GABRE, MAPK1, MAPK3, GABRB1, GABRG3, MAPK11, MAPK8, GABRA6, GABRA1, GABRR1, GABRA3, MAPK9, GABRD, GABRB3, MAPK10, GABRR2, GABRP, MAPK14, MAPK12, GABRB2, GABRQ, MAPK13
